MNXR165635: lactosylceramide 1,3-N-acetyl-beta-D-glucosaminyltransferase

Reaction: UDP (MNXM1102128) + a beta-D-GlcNAc-(1->3)-beta-D-Gal-(1->4)-beta-D-Glc-(1<->1)-Cer(d18:1(4E)) (MNXM1104053) = UDP-N-acetyl-alpha-D-glucosamine (MNXM1104529) + a beta-D-Gal-(1->4)-beta-D-Glc-(1<->1)-Cer(d18:1(4E)) (MNXM1108011)
Not balanced or not checked.
Compounds:
- UDP (MNXM1102128; chebi:58223), C9H11N2O12P2, charge -3, SMILES O=C1C=CN([C@@H]2O[C@H](COP(=O)([O-])OP(=O)([O-])[O-])[C@@H](O)[C@H]2O)C(=O)N1
- a beta-D-GlcNAc-(1->3)-beta-D-Gal-(1->4)-beta-D-Glc-(1<->1)-Cer(d18:1(4E)) (MNXM1104053; chebi:17103), C39H69N2O18*, charge 0, SMILES [*]C(=O)N[C@@H](CO[C@@H]1O[C@H](CO)[C@@H](O[C@@H]2O[C@H](CO)[C@H](O)[C@H](O[C@@H]3O[C@H](CO)[C@@H](O)[C@H](O)[C@H]3NC(C)=O)[C@H]2O)[C@H](O)[C@H]1O)[C@H](O)/C=C/CCCCCCCCCCCCC
- UDP-N-acetyl-alpha-D-glucosamine (MNXM1104529; chebi:57705), C17H25N3O17P2, charge -2, SMILES CC(=O)N[C@H]1[C@@H](OP(=O)([O-])OP(=O)([O-])OC[C@H]2O[C@@H](N3C=CC(=O)NC3=O)[C@H](O)[C@@H]2O)O[C@H](CO)[C@@H](O)[C@@H]1O
- a beta-D-Gal-(1->4)-beta-D-Glc-(1<->1)-Cer(d18:1(4E)) (MNXM1108011; chebi:17950), C31H56NO13*, charge 0, SMILES [*]C(=O)N[C@@H](CO[C@@H]1O[C@H](CO)[C@@H](O[C@@H]2O[C@H](CO)[C@H](O)[C@H](O)[C@H]2O)[C@H](O)[C@H]1O)[C@H](O)/C=C/CCCCCCCCCCCCC
EC numbers: 2.4.1.206 (lactosylceramide 1,3-N-acetyl-beta-D-glucosaminyltransferase)

The same reaction in each source database:
- Rhea 13905: a beta-D-Gal-(1->4)-beta-D-Glc-(1<->1)-Cer(d18:1(4E)) + UDP-N-acetyl-alpha-D-glucosamine = a beta-D-GlcNAc-(1->3)-beta-D-Gal-(1->4)-beta-D-Glc-(1<->1)-Cer(d18:1(4E)) + UDP + H(+)
